Reaction: NAD+ + H2O + Chloroacetaldehyde <-> NADH + H+ + Chloroacetic acid (SABIO-RK)
Pathways: Chloroalkane and chloroalkene degradation; Metabolic pathways; Microbial metabolism in diverse environments
KEGG Reaction: R05286
MetaNetX Reaction: MNXR109457
Rhea Reaction: 30048
MetaCyc Reaction: ALDXANAU-RXN

Equus caballus: aldehyde dehydrogenase (NAD+) (EC 1.2.1.3), ALDH2 (P12762). Source: Horse liver aldehyde dehydrogenase. Purification and characterization of two isozymes (PMID 1244351).
  Chloroacetaldehyde + H2O + NAD+ => Chloroacetic acid + H+ + NADH; tissue liver; rate law Michaelis-Menten; recombinant; pH 7, 25 °C; Km(Chloroacetaldehyde) 3e-05 M, concentration(Chloroacetaldehyde) 0.001 M, concentration(NAD+) 0.001 M, Vmax 1.517e-06 mol s^-1 g^-1
  H2O + NAD+ + Chloroacetaldehyde => H+ + NADH + Chloroacetic acid; tissue liver; rate law Michaelis-Menten; recombinant; pH 7, 25 °C; concentration(NAD+) 0.001 M, Km(Chloroacetaldehyde) 1e-05 M, concentration(Chloroacetaldehyde) 0.001 M, Vmax 2.042e-05 mol s^-1 g^-1